Automatic matches of the figure's words to Homo sapiens gene names (unchecked): TSC2, PAM, IRS1, BCR, SYK, CD19, CHIA, PCLO, PTEN, BRCA1, RBL2, BAD

Caption: KEGG pathway diagram for PI3K-AKT signalling pathway.
Paper: Multi-target mechanism of Solanum xanthocarpum for treatment of psoriasis based on network pharmacology and molecular docking. Nilanchala Sahu, et al. Saudi Pharm J. 2023 Sep 16;31(11):101788. PMC10551897, F11
Pathway figure: KEGG pathway diagram for PI3K-AKT signalling pathway
